Candidate Homo sapiens genes, from OCR of the figure and alias matching: SOX21, TAM, CAT, TH, MSC, ELL
Candidate Mus musculus genes, from OCR of the figure and alias matching: Sox21, Cat, Caf, Th, Msc, Ell, El1

Caption: Schematic illustrating multiple roles of CD105+ cells in GBM. A CD105+ cell interacts with the TGF-β pathway. CD105, a receptor of TGF-β, can affect angiogenesis, vascular permeability and cell proliferation by binding different TGF-β subtypes. B, C CD105+ cell shapes the tumor immunosuppressive microenvironment. Cytokines secreted by GBM CD105+ cells share the function of recruiting immunosuppressive cells. CD105+ cells impair immune cell function and contribute to creating an immunosuppressive barrier. D CD105 constitute a marker of GBM vasculature. E In vitro drug sensitivity screening of CD105+ cells. CD105+ cells are resistant to conventional drugs: TMZ and AVZ but sensitive to ABT-751, Doxorubicin, Idarubicin and Fludarabine. F Schematic depicts the “Seed and soil” rational for GBM growth. Based on the distribution and function of CD105+ cells, we predict CD105+ cells may release extracellular matrix (ECM), initiating a tumor tolerant microenvironment and thereby promoting tumor progression
Paper: Glioblastoma CD105+ cells define a SOX2− cancer stem cell-like subpopulation in the pre-invasive niche. Jiaxin Li, et al. Acta Neuropathol Commun. 2022;10:126. PMC9426031, F7
Pathway figure: Glioblastoma CD105+ cells define a SOX2− cancer stem cell-like subpopulation in the pre-invasive niche
